Operon: yajG-ampG
Species: Escherichia coli K-12 MG1655
Database: RegulonDB 14.5
Location: 452070-454167, reverse strand
Promoter sequences: the transcription start is the capital letter

Genes in order:
1. yajG (b0434): putative lipoprotein YajG
2. ampG (b0433): muropeptide:H+ symporter

Transcription units:
- ampG. Weak evidence.
- yajG, from promoter yajGp (sigma70), start -43 from yajG, sequence catgatgaatttacatgccttacccacttcccctcgccgttggcaatgttatgatggcggGaatttttaccaaacacgctt; ends at a mapped terminator. Strong evidence, PMID 8231804.
- yajG, ampG, from promoter yajGp (sigma70), start -43 from yajG, sequence catgatgaatttacatgccttacccacttcccctcgccgttggcaatgttatgatggcggGaatttttaccaaacacgctt. Confirmed evidence, PMID 8231804.
